Reaction: adenosine 3',5'-bisphosphate + D-Tyrosyl sulfate = 3'-phosphoadenylyl sulfate + D-tyrosine
Not balanced or not checked.
Compounds:
- adenosine 3',5'-bisphosphate (MNXM1103458; chebi:58343), C10H11N5O10P2, charge -4, SMILES NC1=NC=NC2=C1N=CN2[C@@H]1O[C@H](COP(=O)([O-])[O-])[C@@H](OP(=O)([O-])[O-])[C@H]1O
- D-Tyrosyl sulfate (MNXM167590; sabiorkM:23057)
- 3'-phosphoadenylyl sulfate (MNXM1104555; chebi:58339), C10H11N5O13P2S, charge -4, SMILES NC1=NC=NC2=C1N=CN2[C@@H]1O[C@H](COP(=O)([O-])OS(=O)(=O)[O-])[C@@H](OP(=O)([O-])[O-])[C@H]1O
- D-tyrosine (MNXM5704; chebi:58570), C9H11NO3, charge 0, SMILES [NH3+][C@H](CC1=CC=C(O)C=C1)C(=O)[O-]

The same reaction in each source database:
- SABIO-RK: 3'-Phosphoadenylyl sulfate + D-Tyrosine = Adenosine 3',5'-bisphosphate + D-Tyrosyl sulfate

Names: aryl sulfotransferase
EC numbers: 2.8.2.1 (aryl sulfotransferase)
Source identifiers: SABIO-RK 7902
MetaNetX MNXR133538
